Vertiginous seizure
Organism: Homo sapiens
Source: DisGeNet, disease

Members (99):
1. ABAT, ABCC2, ACAT1, ACHE, ADORA2A, ADRA1B, AGT, ALAD, ALPL, APEX1, APOE, ATP7A, BCHE, BDNF, CAT, CCK, CDKL5, CHAT, CHRM1, CHRNA3, CHRNA4, CHRNA5, CHRNA7, CHRNB4, CLU, CNNM2, CNR1, CRH, CYP11A1, DRD1, DRD2, DRD3, FAAH, FGF2, FOS, FOXG1, GABRA5, GAD2, GAMT, GHRL, GNB3, GRIK1, HCN1, HTR1A, HTR1B, IDH2, IFNB1, IL1B, IL6, IMPA1
2. INS, KCNA2, KCNJ11, KCNQ2, LEP, LETM1, MECP2, MIB1, MPDZ, MT3, NGF, NGFR, NOS1, NOS2, NPY, NRP2, OPRK1, OPRM1, OXT, PAM, PDYN, PIGM, PLPPR1, PNKP, POLG, POMC, PRKCD, PTGS2, PVALB, RBFOX1, REST, SIGMAR1, SLC12A5, SLC17A7, SLC1A1, SLC2A1, SLC30A1, SLC6A1, SLC6A2, SLC8A1, SLC8A3, SOD2, SST, SSTR2, SYN2, TCF4, TRH, TSC1, TSC2